Relations of Homo sapiens DMAP1 in PhosphoSitePlus, through Pathway Commons

DMAP1 has its phosphorylation controlled by SRC [PMID 25814448, 30553276].